Kinetic measurements of one enzymatic reaction
Escherichia coli: beta-galactosidase (EC 3.2.1.23).
  forward direction; pH 7.6, 30 °C; Km(Allolactose) 0.00094 ± 0.00022 M, Vmax 0.0007983 ± 7.933e-05 mol s^-1 g^-1
  forward direction; pH 7.6, 30 °C; Km(Allolactose) 0.00092 ± 0.00016 M, Vmax 0.0008035 ± 5.967e-05 mol s^-1 g^-1
Escherichia coli: beta-galactosidase (EC 3.2.1.23), lacZ (P00722). Source: lac Repressor-operator interaction. VI. The natural inducer of the lac operon (PMID 4562709).
  forward direction; pH 7.4; Km(Allolactose) 0.002 M

Reaction: H2O + Allolactose <-> D-Glucose + D-Galactose (SABIO-RK)